Automatic matches of the figure's words to Drosophila melanogaster gene names (unchecked): Or42b, Gr21a, Gr63a, Or85b

Caption: Examples in which the same stimulus can elicit different behavioral responses through competing pathways that are gated by state or context. Black arrows depict neural circuits generating behavior; blue arrows depict excitatory modulation whereas red arrows depict inhibitory modulation. Dashed lines indicate putative types of modulation that have not been experimentally confirmed. For example, it is not known whether fast walking switches the behavioral response to carbon dioxide by enhancing the pathway promoting approach or suppressing the pathway for avoidance.
Paper: Neural Circuits Underlying Behavioral Flexibility: Insights From Drosophila. Anita V. Devineni, et al. Front Behav Neurosci. 2021;15:821680. PMC8770416, F7
Pathway figure: Neural Circuits Underlying Behavioral Flexibility: Insights From Drosophila
